A KEGG ortholog group

Pathways
* Meiosis - yeast (map04113)
* Longevity regulating pathway - multiple species (map04213)

Functional classification
* KEGG Orthology (KO) > Brite Hierarchies > Protein families: signaling and cellular processes > G protein-coupled receptors
* G protein-coupled receptors > Others > Others > cAMP signaling

Name of this ortholog: G protein-coupled receptor GPR1
KEGG ortholog K12762
Symbol: GPR1

Genes in model organisms
* Saccharomyces cerevisiae (budding yeast): GPR1

References
* Yun CW et al. G-protein coupled receptor from yeast Saccharomyces cerevisiae. Biochem Biophys Res Commun 240:287-92 (1997) PMID:9388468
